A biochemical reaction

[Equation]
all-trans-8'-Apo-beta-carotenal + Oxygen <=> 13-Apo-beta-carotenone + 2,6-Dimethyldeca-2,4,6,8-tetraenedial

[Compounds]
  Oxygen (C00007, O2)
  all-trans-8'-Apo-beta-carotenal (C19728)
  13-Apo-beta-carotenone (C20696, C18H26O)
  2,6-Dimethyldeca-2,4,6,8-tetraenedial (C21078)

[Substrate-product pairs]
  all-trans-8'-Apo-beta-carotenal / 2,6-Dimethyldeca-2,4,6,8-tetraenedial (RC01329)
  all-trans-8'-Apo-beta-carotenal / 13-Apo-beta-carotenone (RC01330)

Name of this reaction: 8'-apo-beta-carotenal:oxygen 13,14-dioxygenase (bond-cleaving)
KEGG reaction R11052

[Enzymes]
  8'-apo-carotenoid 13,14-cleaving dioxygenase (EC 1.13.11.82)

[Cross-references]
  RHEA: 36046
